5'-Phosphoribosyl-N-formylglycinamide
KEGG compound C04376
Also called: N-Formyl-GAR; N-Formylglycinamide ribonucleotide; N2-Formyl-N1-(5-phospho-D-ribosyl)glycinamide; N2-Formyl-N1-(5-phospho-beta-D-ribosyl)glycinamide

[Properties]
Formula: C8H15N2O9P
Exact mass: 314.0515
Mol weight: 314.19

[Reactions]
10-Formyltetrahydrofolate + 5'-Phosphoribosylglycinamide <=> Tetrahydrofolate + 5'-Phosphoribosyl-N-formylglycinamide (R04325, EC 2.1.2.2)
5'-Phosphoribosylglycinamide + 5,10-Methenyltetrahydrofolate + H2O <=> 5'-Phosphoribosyl-N-formylglycinamide + Tetrahydrofolate (R04326, EC 2.1.2.2)
ATP + 5'-Phosphoribosyl-N-formylglycinamide + L-Glutamine + H2O <=> ADP + Orthophosphate + 2-(Formamido)-N1-(5'-phosphoribosyl)acetamidine + L-Glutamate (R04463, EC 6.3.5.3)
Formate + ATP + 5'-Phosphoribosylglycinamide <=> ADP + Orthophosphate + 5'-Phosphoribosyl-N-formylglycinamide (R06974, EC 6.3.1.21)

[Pathways]
Purine metabolism (map00230)
Metabolic pathways (map01100)
Biosynthesis of secondary metabolites (map01110)

[Modules]
De novo purine biosynthesis, PRPP + glutamine => IMP (M00048)

[Cross-references]
CAS: 349-34-8
PubChem: 7017
ChEBI: 18272 42411
KNApSAcK: C00019642
PDB-CCD: FGR[PDBj]
J-GLOBAL: J40.075K
